Reaction: Iridotrial = 7-deoxyloganate
Not balanced or not checked.
Compounds:
- Iridotrial (MNXM1371973; seedM:cpd03617), C10H14O3, charge 0, SMILES C[C@H]1CC[C@H](C(C=O)=CO)[C@@H]1C=O
- 7-deoxyloganate (MNXM5578; chebi:76844), C16H23O9, charge -1, SMILES C[C@H]1CC[C@@H]2C(C(=O)[O-])=CO[C@@H](O[C@@H]3O[C@H](CO)[C@@H](O)[C@H](O)[C@H]3O)[C@@H]21

The same reaction in each source database:
- ModelSEED: Iridotrial = 7-Deoxyloganate

Names: R08786

Source identifiers: ModelSEED rxn15788
MetaNetX MNXR173589
